WIZ (Homo sapiens): relations recorded in Comparative Toxicogenomics Database
Pathway Commons computed the links between genes from records about chemicals. Many just mean that two genes share a chemical or a treatment in the cited papers.

WIZ has its expression controlled by FGF2 [PMID 37664457].
WIZ has its state changed by OGA.
WIZ is affected by Arsenic [PMID 25304211, 35994080]; Delta(9)-tetrahydrocannabinol [PMID 29691375]; Enterolactone [PMID 19167446]; FR900359 [PMID 37730182]; Resveratrol [PMID 23557933]; acrylamide [PMID 32763439]; aristolochic acid A [PMID 33212167]; benzo[a]pyrene [PMID 27901495]; bisphenol A [PMID 31601247]; butanal [PMID 26079696]; cadmium atom [PMID 35301059]; caffeine [PMID 35688186]; cisplatin [PMID 27594783]; coumarin [PMID 35688186]; coumestrol [PMID 19167446]; dicrotophos [PMID 28302478]; doxorubicin [PMID 29803840]; enzyme inhibitor [PMID 23301498]; ivermectin [PMID 32959892]; perfluorononanoic acid [PMID 25812627]; perfluorooctane-1-sulfonic acid [PMID 25812627]; perfluorooctanoic acid [PMID 25812627]; pomalidomide [PMID 30067223]; quercetin [PMID 35688186]; trichostatin A [PMID 28542535].